Curated chemical-gene interactions, Comparative Toxicogenomics Database
Organism: Oryctolagus cuniculus

Interactions in context:
- PRKCE protein affects the reaction [tert-Butylhydroperoxide results in decreased uptake of the compound] (PMID 14570699)

Effects on cell and tissue processes:
- the compound results in increased manganese ion transmembrane transport, in Reticulocytes, Cells, Cultured (PMID 8735697)
- the compound results in increased manganese ion transmembrane transport, in Erythrocytes, Cells, Cultured (PMID 8735697)

Compound: rubidium chloride (MeSH C032710)
